bromochloroacetic acid
Rattus norvegicus, Comparative Toxicogenomics Database, MeSH C099813

Bromochloroacetic acid results in decreased expression of mRNA:
- Actg2, Actn1, Actn4, Arf4, Ccn3, Cdkn1a, Col1a2, Fas, Fat1, Fos, Fosl1, Fzd2, Gadd45a, Gnaq, Ilk, Itga8, Itgb1, Ppp1r12a, Rala, Tgfb2, Tgfb3 (PMID 16460773)

Bromochloroacetic acid results in increased expression of mRNA:
- Akt2, Bnip3l, Igf1, Igfbp2, Igfbp3, Igfbp6, Itgb2, Mapkapk2, Msln, Myc, Nras, Ppp2r2b, Prkcz, STAT1B, Tgfbr2, Wnt4 (PMID 16460773)

Bromochloroacetic acid affects the expression of mRNA:
- Gsk3b (PMID 16460773)

Interactions in context:
- bromochloroacetic acid promotes the reaction [Bromates results in increased phosphorylation of TP53 protein] (PMID 21864635)
